Ortholog: probable rRNA maturation factor
KEGG ortholog K07042
Symbol: ybeY, yqfG

[Functional classification]
  KEGG Orthology (KO) > Brite Hierarchies > Protein families: genetic information processing > Ribosome biogenesis
  Ribosome biogenesis > Prokaryotic type > Other maturation factors

[Genes in model organisms]
  Escherichia coli K-12 MG1655: ybeY
  Bacillus subtilis subsp. subtilis 168: yqfG
  Mycobacterium tuberculosis H37Rv: Rv2367c
  Pseudomonas aeruginosa PAO1: PA3982
  Synechocystis sp. PCC 6803: slr0053

[Cross-references]
  COG: COG0319

[References]
  Davies BW et al. Role of Escherichia coli YbeY, a highly conserved protein, in rRNA processing. Mol Microbiol 78:506-18 (2010) doi:10.1111/j.1365-2958.2010.07351.x
